MNXR132304: non-specific serine/threonine protein kinase

Reaction: Lys-Lys-Arg-Asn-Arg-Thr-Leu-Ser-phosphate-Val-Ala (MNXM168255) + ADP (MNXM40333) = Lys-Lys-Arg-Asn-Arg-Thr-Leu-Ser-Val-Ala (MNXM168257) + ATP (MNXM3)
Not balanced or not checked.
EC numbers: 2.7.11.1 (non-specific serine/threonine protein kinase)

The same reaction in each source database:
- SABIO-RK 13753: ATP + Lys-Lys-Arg-Asn-Arg-Thr-Leu-Ser-Val-Ala = ADP + Lys-Lys-Arg-Asn-Arg-Thr-Leu-Ser-phosphate-Val-Ala
